Drug: Isoniazid calcium pyruvinate (JAN)
KEGG drug D01501
Also called: Pyruvic acid calcium isoniazid

## Properties
- Formula: (C9H8N3O3)2. Ca
- Exact mass: 452.0757
- Mol weight: 452.43

## Efficacy
- Antibacterial (tuberculostatic)

## Targets
- enoyl-[acyl-carrier-protein] reductase (NADH)

## Class
- Antibacterial
- DG01966  Antitubercular
- Neuropsychiatric agent
- DG01568  MAO inhibitor
- DG01519  Non-selective monoamine oxidase inhibitor

## Classification
- Anatomical Therapeutic Chemical (ATC) classification > J ANTIINFECTIVES FOR SYSTEMIC USE > J04 ANTIMYCOBACTERIALS > J04A DRUGS FOR TREATMENT OF TUBERCULOSIS > J04AC Hydrazides > J04AC01 Isoniazid
- Drug groups > Antibacterial > DG01966  Antitubercular > DG00642  Isoniazid
- Drug groups > Neuropsychiatric agent > DG01568  MAO inhibitor > DG01519  Non-selective monoamine oxidase inhibitor > DG00642  Isoniazid
- Antimicrobials > Antibacterials > Other antibacterials > Mycolic acid biosynthesis inhibitor

## Comment
- Hydrazide derivative
- ATC code: J04AC01
- Chemical structure group: DG00642
- Product (DG00642): D00346<JP/US>

## Cross-references
- CAS: 3428-05-5
- PubChem: 7848564
- ChEBI: 31729
- LigandBox: D01501
- J-GLOBAL: J186.729F
